1-deoxy-D-xylulose 5-phosphate biosynthesis in Actinobacillus pleuropneumoniae serotype 3 (strain JL03)

Class: Metabolic intermediate biosynthesis

Sub-pathway: 1-deoxy-D-xylulose 5-phosphate from D-glyceraldehyde 3-phosphate and pyruvate
Step 1 of 1: 1-deoxy-D-xylulose-5-phosphate synthase, gene dxs (APJL_0208), UniProt B0BSL0, EC 2.2.1.7
  D-glyceraldehyde 3-phosphate + pyruvate + H(+) = 1-deoxy-D-xylulose 5-phosphate + CO2 [RHEA:12605]
  Cofactors: Mg(2+), thiamine diphosphate
  Function: Catalyzes the acyloin condensation reaction between C atoms 2 and 3 of pyruvate and glyceraldehyde 3-phosphate to yield 1-deoxy-D-xylulose-5-phosphate (DXP).
  Evidence for the pathway: by sequence model
